Olfr815 (MGI:MGI:3030649)
GO-CAM causal activity model. Organism: Mus musculus.

Annotated activities:
- Or6c217 acts causally upstream of or within G protein-coupled receptor signaling pathway [PMID 14611657]
- Or6c217 acts causally upstream of or within sensory perception of smell [PMID 14611657]
- Or6c217 has olfactory receptor activity [PMID 14611657]
Other statements:
- Or6c217 (located in membrane) [PMID 14611657]